Pathway figure: The reconstructed result of the ammonium metabolic pathway in the strain FBKL4.010 based on the KEGG PATHWAY database
Paper: The complete genome sequence of the thermophilic bacterium Laceyella sacchari FBKL4.010 reveals the basis for tetramethylpyrazine biosynthesis in Moutai‐flavor Daqu. Dounan Li, et al. Microbiologyopen. 2019 Dec;8(12):e922. PMC6925174, Figure A3
Candidate Homo sapiens genes, from OCR of the figure and alias matching: RPL21

Caption: The reconstructed result of the ammonium metabolic pathway in the strain FBKL4.010 based on the KEGG PATHWAY database. Red marked genes represent genes related to tetramethylpyrazine synthesis on FBKL4.010 genome. The locus tags of marked genes and the ANI value with the most similar genes were shown next to the marked genes
